tetraethylene glycol
Homo sapiens, Comparative Toxicogenomics Database, MeSH C000619859

Effects on cell and tissue processes:
- [sodium arsenite affects alcohol metabolic process] which results in decreased abundance of tetraethylene glycol, in Hep G2 Cells (PMID 38734222)
